GPR31
Organism: Homo sapiens
Identifier: O00270
Protein name: 12-(S)-hydroxy-5,8,10,14-eicosatetraenoic acid receptor

Regulation collected from pathway and interaction resources:
1. FOXP3 (Forkhead box protein P3) regulates transcription of GPR31 [HTRIdb; PMID 20554955]

Intercellular roles and location: cell surface, extracellular, plasma membrane, plasma membrane transmembrane, receptor, transmembrane